Reaction: glutamine racemase
KEGG reaction R00579

[Equation]
L-Glutamine <=> D-Glutamine

[Compounds]
  L-Glutamine (C00064, C5H10N2O3)
  D-Glutamine (C00819, C5H10N2O3)

[Substrate-product pairs]
  L-Glutamine / D-Glutamine (RC00302)

[Pathways]
  D-Amino acid metabolism (map00470)
  Metabolic pathways (map01100)

[Enzymes]
  amino-acid racemase (EC 5.1.1.10)

[Orthologs]
  amino-acid racemase (racX, ygeA, K25316): E. coli ygeA
  amino-acid racemase (alr, bsrV, K25317)

[Cross-references]
  RHEA: 59279
